Methylation: reactions of human microbiome metabolites (part 1 of 2)

Source: MiMeDB, the Microbial Metabolites Database

Reactions (main precursor => main product)
S-Adenosylmethionine => S-Adenosylhomocysteine; enzyme: Phosphatidyl-N-methylethanolamine N-methyltransferase; found in 1 microbe; source PathBank
S-Adenosylmethionine => PC(16:0/16:0); enzyme: Phosphatidyl-N-methylethanolamine N-methyltransferase; found in 1 microbe; source PathBank
S-Adenosylmethionine => S-Adenosylhomocysteine; enzyme: Phosphatidyl-N-methylethanolamine N-methyltransferase; found in 1 microbe
S-Adenosylmethionine => PC(16:0/16:0); enzyme: Phosphatidyl-N-methylethanolamine N-methyltransferase; found in 1 microbe
S-Adenosylmethionine => S-Adenosylhomocysteine; enzyme: Phosphatidylethanolamine N-methyltransferase; found in 63 microbes; source RHEA
S-Adenosylmethionine => S-Adenosylhomocysteine; enzyme: Protein-L-isoaspartate O-methyltransferase; found in 317 microbes, among them Methanosaeta thermophila, Pyrobaculum islandicum, Hyperthermus butylicus, marisnigri, Staphylothermus marinus, Pyrobaculum calidifontis, Methanococcus maripaludis, Pyrobaculum arsenaticum, Methanococcus vannielii, Methanococcus aeolicus, Methanoregula boonei, Ignicoccus hospitalis, Candidatus Korarchaeum cryptofilum, Thermoproteus neutrophilus, Thermococcus onnurineus, Thermococcus sibiricus, Methanothermobacter thermautotrophicus, Archaeoglobus fulgidus, Pyrococcus horikoshii, Methanocella arvoryzae, Methanococcoides burtonii, Methanospirillum hungatei, Methanocaldococcus jannaschii, Methanosarcina mazei, Methanosarcina acetivorans, Methanopyrus kandleri, Pyrococcus furiosus, Pyrobaculum aerophilum, Pyrococcus abyssi, Aeropyrum pernix, Burkholderia cenocepacia, Aeromonas hydrophila, Shewanella sp. ANA-3, Magnetococcus marinus, Syntrophobacter fumaroxidans, Gramella forsetii, Escherichia coli, Pelobacter carbinolicus, Paracoccus denitrificans, Chlorobium phaeobacteroides, Yersinia enterocolitica, Azoarcus sp. BH72, Shewanella sp. W3-18-1, Shewanella amazonensis, Marinobacter nauticus, Burkholderia mallei, Desulfovibrio vulgaris, Halorhodospira halophila, Methylibium petroleiphilum, Shewanella baltica, Burkholderia pseudomallei, Rhodobacter sphaeroides, Shewanella loihica, Herminiimonas arsenicoxydans, Burkholderia vietnamiensis, Chlorobium phaeovibrioides, Aeromonas salmonicida, Yersinia pestis, Stutzerimonas stutzeri, Enterobacter sp. 638, mendocina, Shewanella putrefaciens, Bradyrhizobium sp. ORS278, Pelotomaculum thermopropionicum, Bradyrhizobium sp. BTAi1, Vibrio cholerae, Flavobacterium johnsoniae, Geobacter uraniireducens, Roseiflexus sp. RS-1, Pseudomonas putida, Flavobacterium psychrophilum, Thermosipho melanesiensis, Janthinobacterium sp. Marseille, Klebsiella pneumoniae, Pseudomonas aeruginosa, Ochrobactrum anthropi, pseudotuberculosis, Anaeromyxobacter sp. Fw109-5, Fervidobacterium nodosum, Parvibaculum lavamentivorans, Xanthobacter autotrophicus, Cronobacter sakazakii, Vibrio campbellii, Roseiflexus castenholzii, Citrobacter koseri, Shewanella sediminis, Serratia proteamaculans, Shewanella pealeana, Azorhizobium caulinodans, Dinoroseobacter shibae, Desulfococcus oleovorans, Herpetosiphon aurantiacus, Petrotoga mobilis, Bordetella petrii, Salmonella enterica, Methylobacterium extorquens, Xanthomonas campestris, Caulobacter sp. K31, Shewanella halifaxensis, Xylella fastidiosa, Shewanella woodyi, Synechococcus sp. PCC 7002, Leptothrix cholodnii, Burkholderia ambifaria, Methylobacterium populi, Opitutus terrae, Natranaerobius thermophilus, Stenotrophomonas maltophilia, Burkholderia phymatum, Xanthomonas oryzae, Shigella boydii, tasmaniensis, Geobacter lovleyi, Chlorobium limicola, Cellvibrio japonicus, Chlorobaculum parvum, Proteus mirabilis, Alteromonas mediterranea, Pelodictyon phaeoclathratiforme, Vibrio fischeri, Dictyoglomus thermophilum, Helicobacter pylori, Aliivibrio salmonicida, Rhodospirillum centenum, Oligotropha carboxidovorans; source RHEA
S-Adenosylmethionine => S-Adenosylhomocysteine; enzyme: Protein-L-isoaspartate O-methyltransferase; found in 2 microbes, among them Escherichia coli, Schizosaccharomyces pombe; source RHEA
S-Adenosylmethionine => S-Adenosylhomocysteine; enzyme: Type II methyltransferase M.MthTI; found in 69 microbes, among them Methanothermobacter thermautotrophicus, Methanocaldococcus jannaschii, Aeropyrum pernix, Arthrospira platensis, Haemophilus aegyptius, Bacillus subtilis, Acetobacter pasteurianus, Escherichia coli, Neisseria gonorrhoeae, Salmonella enterica, Lysinibacillus sphaericus, Haemophilus parainfluenzae, Staphylococcus aureus, Neisseria lactamica, Cellulosimicrobium cellulans, Lactococcus lactis, Shigella sonnei, Synechococcus sp. PCC 7002, Brevibacillus brevis, Fusobacterium nucleatum, Haemophilus influenzae, Dactylococcopsis salina, Lentzea aerocolonigenes, Xanthomonas oryzae, Oceanobacillus iheyensis, Neisseria meningitidis, Bacillus phage phi3T; source RHEA
S-Adenosylmethionine => S-Adenosylhomocysteine; enzyme: DNA (cytosine-5-)-methyltransferase M.ApeKI; found in 1 microbe; source RHEA
S-Adenosylmethionine => S-Adenosylhomocysteine; enzyme: Cypemycin N-terminal methyltransferase; found in 1 microbe, among them Streptomyces sp.; source RHEA
S-Adenosylmethionine => S-Adenosylhomocysteine; enzyme: Type I restriction enzyme MjaVII methylase subunit; found in 104 microbes, among them Methanocaldococcus jannaschii, Vibrio cholerae, Brucella ovis, Ochrobactrum anthropi, Brucella canis, Brucella suis, Brucella abortus, Caulobacter crescentus, Sinorhizobium meliloti, Bacillus subtilis, Treponema pallidum, Escherichia coli, Providencia stuartii, Streptococcus pneumoniae, Pseudomonas aeruginosa, Salmonella enterica, casei, Bacillus cereus, Thermus aquaticus, Rhodobacter sphaeroides, Enterobacter cloacae, Haemophilus influenzae, Neisseria lactamica, Acinetobacter calcoaceticus, Klebsiella pneumoniae, Streptococcus sanguinis, Haemophilus parainfluenzae, Thermus thermophilus, Lactococcus lactis, Rhodococcus hoagii, Geobacillus stearothermophilus, Serratia marcescens, Azospirillum brasilense, Mycoplasma pneumoniae, Xanthomonas campestris, Bacillus coagulans, Mycoplasma genitalium, Streptomyces albus, thetaiotaomicron, Streptomyces coelicolor, Brucella melitensis, Escherichia virus T4, Enterobacteria phage T2, Haemophilus virus HP1; source RHEA
S-Adenosylmethionine => S-Adenosylhomocysteine; enzyme: Ribosomal RNA large subunit methyltransferase F; found in 124 microbes, among them Aeromonas hydrophila, Shewanella sp. ANA-3, Gramella forsetii, Escherichia coli, Yersinia enterocolitica, Shewanella sp. W3-18-1, Shewanella amazonensis, Psychromonas ingrahamii, Shewanella baltica, Shewanella loihica, Aeromonas salmonicida, Yersinia pestis, Stutzerimonas stutzeri, Enterobacter sp. 638, mendocina, Shewanella putrefaciens, Vibrio cholerae, Flavobacterium johnsoniae, Pseudomonas putida, Psychrobacter sp. PRwf-1, Flavobacterium psychrophilum, Klebsiella pneumoniae, Pseudomonas aeruginosa, Marinomonas sp. MWYL1, pseudotuberculosis, Cronobacter sakazakii, Vibrio campbellii, Citrobacter koseri, Shewanella sediminis, Serratia proteamaculans, Shewanella pealeana, Salmonella enterica, Shewanella halifaxensis, Shewanella woodyi, Shigella boydii, Vibrio fischeri, Escherichia fergusonii, Azotobacter vinelandii, Pseudomonas fluorescens, Pectobacterium carotovorum, Shewanella frigidimarina, Shewanella sp. MR-4, Shewanella sp. MR-7, Shigella flexneri, Cytophaga hutchinsonii, Shewanella denitrificans, Pseudoalteromonas atlantica, Methylobacillus flagellatus, Pseudomonas entomophila, Psychrobacter cryohalolentis, Saccharophagus degradans, Shigella dysenteriae, Pseudoalteromonas haloplanktis, Shigella sonnei, Dechloromonas aromatica, psychrerythraea, Pseudomonas syringae, Psychrobacter arcticus, Bacteroides fragilis, Desulfotalea psychrophila, Pectobacterium atrosepticum, Photobacterium profundum, Vibrio vulnificus, Vibrio parahaemolyticus, thetaiotaomicron, Shewanella oneidensis; source RHEA
S-Adenosylmethionine => S-Adenosylhomocysteine; enzyme: Ribosomal RNA large subunit methyltransferase F; found in 1 microbe, among them Escherichia coli; source RHEA
S-Adenosylmethionine => S-Adenosylhomocysteine; enzyme: Type II methyltransferase M.MwoI; found in 22 microbes, among them Methanothermobacter wolfeii, Methanothermobacter thermautotrophicus, Methanocaldococcus jannaschii, Bacillus subtilis, Nostoc sp. PCC 7120, Trichormus variabilis, Serratia marcescens, Citrobacter freundii, Bacillus amyloliquefaciens, Xanthomonas campestris, Geobacillus stearothermophilus; source RHEA
(6R)-5,10-methylene-5,6,7,8-tetrahydrofolic acid => (6S)-5,6,7,8-tetrahydrofolic acid; enzyme: Methylenetetrahydrofolate--tRNA-(uracil-5-)-methyltransferase TrmFO; found in 256 microbes, among them Listeria welshimeri, Magnetococcus marinus, Bacillus thuringiensis, Pelobacter carbinolicus, Paracoccus denitrificans, bacilliformis, Desulfovibrio vulgaris, Prochlorococcus marinus, Streptococcus pyogenes, Lactococcus lactis, Streptococcus salivarius, Clostridium thermocellum, Rhodobacter sphaeroides, Desulfotomaculum reducens, Streptococcus suis, Caldicellulosiruptor saccharolyticus, Bradyrhizobium sp. ORS278, Pelotomaculum thermopropionicum, Bradyrhizobium sp. BTAi1, Geobacter uraniireducens, Synechococcus sp. WH 7803, Synechococcus sp. RCC307, Thermotoga petrophila, Staphylococcus aureus, Mycoplasma agalactiae, Sphingomonas wittichii, Brucella ovis, Thermosipho melanesiensis, Sinorhizobium medicae, Ochrobactrum anthropi, Bacillus cytotoxicus, Anaeromyxobacter sp. Fw109-5, Fervidobacterium nodosum, Parvibaculum lavamentivorans, Xanthobacter autotrophicus, amyloliquefaciens, Streptococcus gordonii, Thermotoga lettingae, Bacillus pumilus, Azorhizobium caulinodans, Dinoroseobacter shibae, Lactobacillus helveticus, Sorangium cellulosum, Bartonella tribocorum, Brucella canis, Acholeplasma laidlawii, Bacillus weihenstephanensis, Methylobacterium extorquens, Acaryochloris marina, Brucella suis, Microcystis aeruginosa, Caulobacter sp. K31, Heliobacterium modesticaldum, Methylobacterium sp. 4-46, Lysinibacillus sphaericus, Candidatus Desulforudis audaxviator, Streptococcus pneumoniae, Thermotoga sp. RQ2, Methylobacterium radiotolerans, Cyanothece sp. ATCC 51142, Synechococcus sp. PCC 7002, Exiguobacterium sibiricum, Methylobacterium populi, Natranaerobius thermophilus, Beijerinckia indica, Sulfurihydrogenibium sp. YO3AOP1, Phenylobacterium zucineum, Hydrogenobaculum sp. Y04AAS1, Anaeromyxobacter sp. K, Geobacter bemidjiensis, Coprothermobacter proteolyticus, Dictyoglomus thermophilum, Anoxybacillus flavithermus, Bacillus cereus, Thermosipho africanus, Dictyoglomus turgidum, Anaeromyxobacter dehalogenans, Staphylococcus carnosus, Streptococcus uberis, Thermotoga neapolitana, Geobacter sp. FRC-32, Caldicellulosiruptor bescii, Streptococcus equi, Persephonella marina, Brevibacillus brevis, Bacillus anthracis, Exiguobacterium sp. AT1b, Geobacter sp. M21, Aquifex aeolicus, Rhodobacter capsulatus, Streptococcus mutans, Bacillus subtilis, Thermosynechococcus elongatus, Brucella melitensis, Candidatus Solibacter usitatus, Lactobacillus casei, Streptococcus thermophilus, Lactobacillus gasseri, Lactobacillus delbrueckii, Rhodopseudomonas palustris, Maricaulis maris, Syntrophomonas wolfei, Hyphomonas neptunium, Synechococcus sp. CC9311, Chelativorans sp. BNC1, Roseobacter denitrificans, Rubrobacter xylanophilus, Ruegeria sp. TM1040, Sphingopyxis alaskensis, Candidatus Koribacter versatilis, Deinococcus geothermalis, Rhizobium leguminosarum, Lawsonia intracellularis, Nitrobacter hamburgensis, Ligilactobacillus salivarius, Desulfitobacterium hafniense, Jannaschia sp. CCS1, Novosphingobium aromaticivorans, Synechococcus sp. JA-2-3B'a(2-13), Synechococcus sp. JA-3-3Ab, Rhizobium etli, Syntrophus aciditrophicus, Erythrobacter litoralis, Moorella thermoacetica, Rhodospirillum rubrum; source RHEA
(6S)-5,6,7,8-tetrahydrofolic acid => (6R)-5,10-methylene-5,6,7,8-tetrahydrofolic acid; enzyme: Probable aminomethyltransferase; found in 321 microbes, among them Halobacterium salinarum, Thermococcus onnurineus, Thermococcus gammatolerans, Pyrococcus horikoshii, Natronomonas pharaonis, Thermococcus kodakarensis, Haloarcula marismortui, Pyrococcus furiosus, Pyrococcus abyssi, Aeropyrum pernix, Listeria welshimeri, Aeromonas hydrophila, Shewanella sp. ANA-3, Mycobacterium ulcerans, Francisella tularensis, Mycobacterium avium, Bacillus thuringiensis, Chlorobium phaeobacteroides, Yersinia enterocolitica, Shewanella sp. W3-18-1, Shewanella amazonensis, Halorhodospira halophila, Prochlorococcus marinus, Burkholderia mallei, Shewanella baltica, Burkholderia pseudomallei, Shewanella loihica, Saccharopolyspora erythraea, thermodenitrificans, Desulfotomaculum reducens, Burkholderia vietnamiensis, Chlorobium phaeovibrioides, Aeromonas salmonicida, Yersinia pestis, Enterobacter sp. 638, Shewanella putrefaciens, Synechococcus sp. WH 7803, Synechococcus sp. RCC307, Legionella pneumophila, Thermotoga petrophila, Staphylococcus aureus, Flavobacterium psychrophilum, Bacteroides vulgatus, Parabacteroides distasonis, Thermosipho melanesiensis, Klebsiella pneumoniae, Alkaliphilus metalliredigens, pseudotuberculosis, Clostridium botulinum, Bacillus cytotoxicus, Cronobacter sakazakii, amyloliquefaciens, Escherichia coli, Citrobacter koseri, Thermotoga lettingae, Bacillus pumilus, Shewanella sediminis, Serratia proteamaculans, Shewanella pealeana, Frankia sp. EAN1pec, Alkaliphilus oremlandii, Burkholderia multivorans, Herpetosiphon aurantiacus, Bordetella petrii, Salmonella enterica, Bacillus weihenstephanensis, Thermoanaerobacter sp. X514, Thermoanaerobacter pseudethanolicus, Leptospira biflexa, Shewanella halifaxensis, Francisella philomiragia, Xylella fastidiosa, Lysinibacillus sphaericus, Burkholderia cenocepacia, Shewanella woodyi, Thermotoga sp. RQ2, Synechococcus sp. PCC 7002, Exiguobacterium sibiricum, Burkholderia ambifaria, Natranaerobius thermophilus, Stenotrophomonas maltophilia, Burkholderia phymatum, Porphyromonas gingivalis, Xanthomonas oryzae, Shigella boydii, Ralstonia pickettii, tasmaniensis, Chlorobium limicola, Cellvibrio japonicus, Chlorobaculum parvum, Chloroherpeton thalassium, Cupriavidus taiwanensis, Proteus mirabilis, Alteromonas mediterranea, Prosthecochloris aestuarii, Pelodictyon phaeoclathratiforme, Anoxybacillus flavithermus, Bacillus cereus, Cyanothece sp. PCC 8801, Escherichia fergusonii, Shewanella piezotolerans, Halothermothrix orenii, Listeria monocytogenes, Desulfitobacterium hafniense, Thioalkalivibrio sp. HL-EbGR7, Mycobacterium leprae, Staphylococcus carnosus, Thermotoga neapolitana, Deinococcus deserti, Acidobacterium capsulatum, Bacillus anthracis, Corynebacterium aurimucosum; source RHEA
S-Adenosylmethionine => S-Adenosylhomocysteine; enzyme: Malonyl-[acyl-carrier protein] O-methyltransferase; found in 58 microbes, among them Magnetococcus marinus, Halorhodospira halophila, Clostridium thermocellum, Herminiimonas arsenicoxydans, Chlorobium phaeovibrioides, Pseudomonas aeruginosa, Marinomonas sp. MWYL1, Bacillus cytotoxicus, Xylella fastidiosa, Cellvibrio japonicus, Prosthecochloris aestuarii, Anoxybacillus flavithermus, Brevibacillus brevis, Laribacter hongkongensis, Candidatus Hamiltonella defensa, Teredinibacter turnerae, Paenibacillus sp. JDR-2, risticii, Erwinia pyrifoliae, Bacillus megaterium, billingiae, capsiferriformans, Bacteroides fragilis, cloacae, Ilyobacter polytropus, Methylovorus sp. MP688, Calditerrivibrio nitroreducens, Bacteroides helcogenes, Pseudescherichia vulneris, Escherichia coli, Serratia marcescens, Haemophilus influenzae, Alcanivorax borkumensis, Saccharophagus degradans, avium, Hahella chejuensis, Nitrosospira multiformis, Chlorobium luteolum, Dechloromonas aromatica, Legionella pneumophila, Methylococcus capsulatus, Pectobacterium atrosepticum, Acinetobacter sp. ADP1, Geobacter sulfurreducens, Yersinia pestis, Porphyromonas gingivalis, Haemophilus ducreyi, Bacillus cereus, Bacillus anthracis, burnetii, Buchnera aphidicola, thetaiotaomicron, Shewanella oneidensis, Salmonella enterica, Bacillus halodurans; source RHEA
S-Adenosylmethionine => S-Adenosylhomocysteine; enzyme: Catechol O-methyltransferase; found in 3 microbes, among them Mycobacterium tuberculosis, Schizosaccharomyces pombe; source RHEA
L-Histidine => S-Adenosylhomocysteine; enzyme: Histidine protein methyltransferase 1; found in 2 microbes, among them Saccharomyces cerevisiae, Schizosaccharomyces pombe; source RHEA
S-Adenosylmethionine => S-Adenosylhomocysteine; enzyme: Ribosomal RNA small subunit methyltransferase A; found in 624 microbes, among them Listeria welshimeri, Arthrobacter sp. FB24, Burkholderia cenocepacia, Aeromonas hydrophila, Shewanella sp. ANA-3, Magnetococcus marinus, Acidothermus cellulolyticus, Francisella tularensis, Mycobacterium avium, Bacillus thuringiensis, Campylobacter fetus, Bifidobacterium adolescentis, Escherichia coli, Paracoccus denitrificans, Chlorobium phaeobacteroides, Yersinia enterocolitica, Mycobacterium bovis, Neisseria meningitidis, Arthrobacter aurescens, Shewanella sp. W3-18-1, Shewanella amazonensis, Psychromonas ingrahamii, Mycobacterium vanbaalenii, Acidovorax citrulli, Marinobacter nauticus, Mycobacterium sp. KMS, bacilliformis, Burkholderia mallei, Desulfovibrio vulgaris, Polaromonas naphthalenivorans, Acidovorax sp. JS42, Verminephrobacter eiseniae, Halorhodospira halophila, Prochlorococcus marinus, Streptococcus pyogenes, Methylibium petroleiphilum, Streptococcus salivarius, Shewanella baltica, Actinobacillus pleuropneumoniae, Burkholderia pseudomallei, Rhodobacter sphaeroides, Mycobacterium sp. JLS, Shewanella loihica, Herminiimonas arsenicoxydans, thermodenitrificans, Burkholderia vietnamiensis, Corynebacterium glutamicum, Mycobacterium gilvum, Yersinia pestis, Enterobacter sp. 638, Shewanella putrefaciens, Bradyrhizobium sp. ORS278, Pelotomaculum thermopropionicum, Bradyrhizobium sp. BTAi1, Dichelobacter nodosus, Vibrio cholerae, Flavobacterium johnsoniae, Dehalococcoides sp. BAV1, Synechococcus sp. WH 7803, Synechococcus sp. RCC307, Legionella pneumophila, Thermotoga petrophila, Staphylococcus aureus, Mycobacterium tuberculosis, Haemophilus influenzae, Limosilactobacillus reuteri, Brucella ovis, Flavobacterium psychrophilum, Bacteroides vulgatus, Parabacteroides distasonis, Janthinobacterium sp. Marseille, Klebsiella pneumoniae, Alkaliphilus metalliredigens, Sinorhizobium medicae, Marinomonas sp. MWYL1, Kineococcus radiotolerans, Ochrobactrum anthropi, pseudotuberculosis, Clostridium botulinum, Bacillus cytotoxicus, Campylobacter curvus, Campylobacter hominis, Xanthobacter autotrophicus, Cronobacter sakazakii, Vibrio campbellii, Campylobacter concisus, Citrobacter koseri, Streptococcus gordonii, Arcobacter butzleri, Rickettsia canadensis, Bacillus pumilus, Shewanella sediminis, Serratia proteamaculans, Rickettsia akari, Rickettsia rickettsii, Rickettsia bellii, Shewanella pealeana, Azorhizobium caulinodans, Dinoroseobacter shibae, Alkaliphilus oremlandii, Lactobacillus helveticus, Desulfococcus oleovorans, Burkholderia multivorans, Bordetella petrii, Bartonella tribocorum, burnetii, Lachnoclostridium phytofermentans, Brucella canis, Salmonella enterica, Bacillus weihenstephanensis, Chlamydia trachomatis, Acaryochloris marina, Brucella suis, Xanthomonas campestris, Shewanella halifaxensis, Francisella philomiragia, Haemophilus somnus, Ureaplasma parvum, Lysinibacillus sphaericus, Streptococcus pneumoniae, Shewanella woodyi, Thermotoga sp. RQ2, Methylobacterium radiotolerans, Leuconostoc citreum, Candidatus Phytoplasma australiense, Streptomyces griseus, Cyanothece sp. ATCC 51142, Synechococcus sp. PCC 7002, Leptothrix cholodnii, Burkholderia ambifaria, Opitutus terrae, Natranaerobius thermophilus, Cupriavidus taiwanensis, Nostoc punctiforme; source RHEA
S-Adenosylmethionine => S-Adenosylhomocysteine; enzyme: tRNA (guanosine(18)-2'-O)-methyltransferase; found in 8 microbes, among them Borreliella burgdorferi, Aquifex aeolicus, Escherichia coli, Shigella flexneri, Thermus thermophilus, Saccharomyces cerevisiae; source RHEA
S-Adenosylmethionine => S-Adenosylhomocysteine; enzyme: Ornithine lipid N-methyltransferase; found in 1 microbe; source RHEA
S-Adenosylmethionine => S-Adenosylhomocysteine; enzyme: tRNA (cytosine(72)-C(5))-methyltransferase; found in 1 microbe, among them Pyrococcus horikoshii; source RHEA
S-Adenosylmethionine => S-Adenosylhomocysteine; enzyme: Protein-S-isoprenylcysteine O-methyltransferase; found in 3 microbes, among them Methanosarcina acetivorans, Saccharomyces cerevisiae, Schizosaccharomyces pombe; source RHEA
S-Adenosylmethionine => S-Adenosylhomocysteine; enzyme: Protein-S-isoprenylcysteine O-methyltransferase; found in 1 microbe, among them Schizosaccharomyces pombe; source RHEA
S-Adenosylmethionine => S-Adenosylhomocysteine; enzyme: Fatty-acid O-methyltransferase; found in 2 microbes, among them Mycobacterium smegmatis, Mycolicibacterium smegmatis; source RHEA
S-Adenosylmethionine => S-Adenosylhomocysteine; enzyme: Ribosomal RNA small subunit methyltransferase D; found in 5 microbes, among them Escherichia coli, Haemophilus influenzae, Buchnera aphidicola; source RHEA
S-Adenosylmethionine => S-Adenosylhomocysteine; enzyme: 23S rRNA (guanosine-2'-O-)-methyltransferase RlmB; found in 37 microbes, among them Haemophilus influenzae, Escherichia coli, Shigella flexneri, Pectobacterium atrosepticum, Acinetobacter sp. ADP1, Photobacterium profundum, Vibrio vulnificus, Photorhabdus luminescens, Chromobacterium violaceum, Haemophilus ducreyi, Candidatus Blochmannia floridanus, Bordetella pertussis, Bordetella parapertussis, Bordetella bronchiseptica, Nitrosomonas europaea, burnetii, Xylella fastidiosa, Vibrio parahaemolyticus, Pseudomonas syringae, Pseudomonas putida, Shewanella oneidensis, Xanthomonas campestris, Xanthomonas citri, Ralstonia solanacearum, Salmonella enterica, Yersinia pestis, Pasteurella multocida, Pseudomonas aeruginosa, Neisseria meningitidis, Vibrio cholerae, Burkholderia sp.; source RHEA
S-Adenosylmethionine => S-Adenosylhomocysteine; enzyme: Cytochrome c lysine N-methyltransferase 1; found in 4 microbes, among them Saccharomyces cerevisiae, Kluyveromyces lactis, Candida glabrata, Eremothecium gossypii; source RHEA
S-Adenosylmethionine => S-Adenosylhomocysteine; enzyme: Chemotaxis protein methyltransferase; found in 22 microbes, among them Halobacterium salinarum, Campylobacter jejuni, Borreliella burgdorferi, Pseudomonas aeruginosa, Escherichia coli, Salmonella enterica, Klebsiella aerogenes, Bacillus subtilis, Myxococcus xanthus, Rhizobium etli, Vibrio anguillarum, Pseudomonas putida, Listeria innocua, Bacillus halodurans, Vibrio cholerae, Thermotoga maritima, Vibrio parahaemolyticus, Listeria monocytogenes; source RHEA
S-Adenosylmethionine => S-Adenosylhomocysteine; enzyme: Ubiquinone/menaquinone biosynthesis C-methyltransferase UbiE; found in 271 microbes, among them Burkholderia cenocepacia, Shewanella sp. ANA-3, Francisella tularensis, Escherichia coli, Paracoccus denitrificans, Yersinia enterocolitica, Neisseria meningitidis, Shewanella sp. W3-18-1, Shewanella amazonensis, Psychromonas ingrahamii, bacilliformis, Burkholderia mallei, Campylobacter jejuni, Shewanella baltica, Burkholderia pseudomallei, Rhodobacter sphaeroides, Shewanella loihica, Burkholderia vietnamiensis, Yersinia pestis, Stutzerimonas stutzeri, Enterobacter sp. 638, mendocina, Shewanella putrefaciens, Bradyrhizobium sp. ORS278, Bradyrhizobium sp. BTAi1, Vibrio cholerae, Acidiphilium cryptum, Geobacter uraniireducens, Legionella pneumophila, Pseudomonas putida, Klebsiella pneumoniae, Sinorhizobium medicae, Pseudomonas aeruginosa, Marinomonas sp. MWYL1, Ochrobactrum anthropi, pseudotuberculosis, Cronobacter sakazakii, Vibrio campbellii, Citrobacter koseri, Rickettsia canadensis, Rickettsia massiliae, Shewanella sediminis, Serratia proteamaculans, Rickettsia akari, Rickettsia rickettsii, Rickettsia bellii, Shewanella pealeana, Dinoroseobacter shibae, Burkholderia multivorans, Bartonella tribocorum, burnetii, Brucella canis, Salmonella enterica, Brucella suis, Caulobacter sp. K31, Shewanella halifaxensis, Francisella philomiragia, Xylella fastidiosa, Shewanella woodyi, Burkholderia ambifaria, Cupriavidus taiwanensis, Stenotrophomonas maltophilia, Burkholderia phymatum, Brucella abortus, Burkholderia phytofirmans, Shigella boydii, Ralstonia pickettii, tasmaniensis, Cellvibrio japonicus, Rhizobium etli, Rhodopseudomonas palustris, Proteus mirabilis, Phenylobacterium zucineum, Neisseria gonorrhoeae, Geobacter bemidjiensis, Rhizobium leguminosarum, Coxiella burnetii, Escherichia fergusonii, Shewanella piezotolerans, Caulobacter crescentus, Methylobacterium nodulans, Agrobacterium tumefaciens, Agrobacterium vitis, Geobacter sp. FRC-32, Wolbachia sp. wRi, Brucella melitensis, Laribacter hongkongensis, Azotobacter vinelandii, Pseudomonas fluorescens, Rhizobium sp. NGR234, Rickettsia africae, Rickettsia peacockii, Edwardsiella ictaluri, Teredinibacter turnerae, Pectobacterium carotovorum, Geobacter sp. M21, Shigella flexneri, Haemophilus ducreyi, Shewanella frigidimarina, Shewanella sp. MR-4, Shewanella sp. MR-7, Ralstonia eutropha, Shewanella denitrificans, Burkholderia xenovorans, Roseobacter denitrificans; source RHEA
S-Adenosylmethionine => S-Adenosylhomocysteine; enzyme: Ubiquinone biosynthesis O-methyltransferase; found in 244 microbes, among them Burkholderia cenocepacia, Shewanella sp. ANA-3, Yersinia enterocolitica, Azoarcus sp. BH72, Shewanella sp. W3-18-1, Shewanella amazonensis, Acidovorax citrulli, Marinobacter nauticus, bacilliformis, Shewanella baltica, Actinobacillus pleuropneumoniae, Rhodobacter sphaeroides, Burkholderia vietnamiensis, Aeromonas salmonicida, Yersinia pestis, Stutzerimonas stutzeri, Enterobacter sp. 638, Shewanella putrefaciens, Bradyrhizobium sp. ORS278, Vibrio cholerae, Brucella ovis, Pseudomonas putida, Klebsiella pneumoniae, Sinorhizobium medicae, Pseudomonas aeruginosa, Ochrobactrum anthropi, pseudotuberculosis, Parvibaculum lavamentivorans, Cronobacter sakazakii, Vibrio campbellii, Escherichia coli, Citrobacter koseri, Rickettsia canadensis, Serratia proteamaculans, Rickettsia akari, Rickettsia bellii, Shewanella pealeana, Azorhizobium caulinodans, Dinoroseobacter shibae, Burkholderia multivorans, Bartonella tribocorum, burnetii, Neisseria meningitidis, Brucella canis, Salmonella enterica, Brucella suis, Xanthomonas campestris, Caulobacter sp. K31, Shewanella halifaxensis, Xylella fastidiosa, Methylobacterium sp. 4-46, Haemophilus somnus, Acinetobacter baumannii, Leptothrix cholodnii, Burkholderia ambifaria, Burkholderia phymatum, Brucella abortus, Xanthomonas oryzae, Burkholderia phytofirmans, Shigella boydii, tasmaniensis, Rhizobium etli, Rhodopseudomonas palustris, Proteus mirabilis, Vibrio fischeri, Rhizobium leguminosarum, Coxiella burnetii, Escherichia fergusonii, Vibrio splendidus, Methylocella silvestris, Haemophilus parasuis, Caulobacter crescentus, Methylobacterium nodulans, Agrobacterium tumefaciens, Brucella melitensis, Azotobacter vinelandii, Pseudomonas fluorescens, Rhizobium sp. NGR234, Pectobacterium carotovorum, Alkalilimnicola ehrlichii, Maricaulis maris, Shewanella sp. MR-4, Shewanella sp. MR-7, Shigella flexneri, Chelativorans sp. BNC1, Burkholderia xenovorans, Roseobacter denitrificans, Ruegeria sp. TM1040, Pseudomonas entomophila, Psychrobacter cryohalolentis, Saccharophagus degradans, Rhodoferax ferrireducens, Jannaschia sp. CCS1, avium, Sodalis glossinidius, Rhodospirillum rubrum, Hahella chejuensis, Burkholderia thailandensis, Magnetospirillum magneticum, Nitrosospira multiformis, Thiomicrospira crunogena, Shigella dysenteriae; source RHEA